Targeting Protein O-GlcNAcylation, a Link between Type 2 Diabetes Mellitus and Inflammatory Disease
Targeting Protein O-GlcNAcylation, a Link between Type 2 Diabetes Mellitus and Inflammatory Disease. Israel Olapeju Bolanle, et al. Cells. 2022 Feb;11(4):705. PMC8870601, F1

Schematic of the hexosamine biosynthetic pathway. fructose-6P (fructose-6-phosphate), glucosamine-6P (glucosamine-6-phosphate), GFAT (glutamine:fructose-6-phosphate amidotransferase), OGT (O-GlcNAc transferase), OGA (O-GlcNAcase) GNA1/GNPNAT1 (glucosamine-6-phosphate N-acetyltransferase), GlcNAc-6P (N-acetylglucosamine-6-Phosphate), GlcNAc-1P (N-acetylglucosamine-1-phosphate), PGM3/AGM1 (phosphoglucomutase), UDP-GlcNAc (uridine diphosphate-N-acetylglucosamine), UAP/AGX1 (UDP-N-acetylhexosamine pyrophosphorylase).

Automatic matches of the figure's words to Mus musculus gene names (unchecked): oh, Gnpnat1, Ogt, Oga, Pgm3
